Organism: Homo sapiens

Receptors in cell-cell communication lists:
- TIE1 (Tyrosine-protein kinase receptor Tie-1): listed by CellTalkDB, EMBRACE (via LIANA), LIANA consensus, LRdb, NicheNet v2, OmniPath ligrecextra, Ramilowski 2015, iTALK; putative; PMID 32196115
- LILRB2 (Leukocyte immunoglobulin-like receptor subfamily B member 2): listed by CellTalkDB, Cellinker (via LIANA), ConnectomeDB2025, LIANA consensus, NicheNet v2, connectomeDB2020; secreted ligand; PMID 24899623, 26056041, 22660330
- LILRB3 (Leukocyte immunoglobulin-like receptor subfamily B member 3): listed by CellChatDB (via LIANA), CellChatDB v2, ConnectomeDB2025, LIANA consensus, NicheNet v2; ANGPTL signalling; secreted signaling; PMID 24478758, 22660330
- TLR4 (Toll-like receptor 4): listed by CellChatDB (via LIANA), CellChatDB v2, Cellinker (via LIANA), LIANA consensus, NicheNet v2; ANGPTL signalling; secreted signaling; PMID 24478758
- ITGA5+ITGB1: listed by CellChatDB (via LIANA), CellChatDB v2, Cellinker (via LIANA), LIANA consensus; ANGPTL signalling; secreted signaling; PMID 24478758
- ITGA5 (Integrin alpha-5): listed by ConnectomeDB2025, NicheNet v2, connectomeDB2020; secreted ligand; inferred from the human pair; PMID 29074299
- ITGB1 (Integrin beta-1): listed by ConnectomeDB2025, NicheNet v2, connectomeDB2020; secreted ligand; inferred from the human pair; PMID 29074299
- TEK (Angiopoietin-1 receptor): listed by Kirouac 2010 (via LIANA), OmniPath ligrecextra
- LILRB5 (Leukocyte immunoglobulin-like receptor subfamily B member 5): listed by ConnectomeDB2025; PMID 22660330
- MCAM (Cell surface glycoprotein MUC18): listed by ConnectomeDB2025; inferred from the human pair; PMID 33747748

Ligand: ANGPTL2
Protein name: Angiopoietin-related protein 2